Organism: Mus musculus
Assembly: Heterodimer

Components:
- Fnta (Protein farnesyltransferase/geranylgeranyltransferase type-1 subunit alpha, UniProt Q61239), 1 copy
- Fntb (Protein farnesyltransferase subunit beta, UniProt Q8K2I1), 1 copy

EC: 2.5.1.58
ChEMBL targets: CHEMBL2096912
Evidence: biological system reconstruction evidence based on orthology evidence used in manual assertion (ECO:0005544)

Complex: Protein farnesyltransferase complex
Complex Portal accession: CPX-2185
Also called: CAAX farnesyltransferase complex; Fnta-Fntb heterodimer; Fnta-Fntb complex; FTase complex; farnesyl-diphosphate:protein-cysteine farnesyltransferase

Catalyzes the transfer of a 15-carbon lipid, the farnesyl moiety, from farnesyl pyrophosphate to a cysteine at the fourth position from the C-terminus of several proteins having the C-terminal sequence Cys-aliphatic-aliphatic-X (CaaX box). The hydrophobic farnesyl moiety aids membrane attachment of the target proteins which include many essential signal transduction proteins, including members of the Ras superfamily. Farnesylation is essential both for normal functioning of these proteins, and for the transforming activity of oncogenic mutants.

Properties: Consists of an alpha subunit thought to participate in a stable complex with the substrate and a beta subunit that binds the peptide substrate and a zinc ion. A Mg2+ ion is also required for its activity.

Gene Ontology: protein farnesyltransferase complex (GO:0005965); protein farnesylation (GO:0018343); protein farnesyltransferase activity (GO:0004660)